MNXR155860: DM5mdr1p

Reaction: 5-(methylsulfanyl)-alpha-D-ribose 1-phosphate [side 1] = 5-(methylsulfanyl)-alpha-D-ribose 1-phosphate [side 2]
Mass and charge balanced. Transport between compartments.
Compounds:
- 5-(methylsulfanyl)-alpha-D-ribose 1-phosphate (MNXM1363840; chebi:58533), C6H11O7PS, charge -2, SMILES CSC[C@H]1O[C@H](OP(=O)([O-])[O-])[C@H](O)[C@@H]1O

The same reaction in each source database:
- BiGG DM_5mdr1p_c (DM5mdr1p): 5-Methylthio-5-deoxy-D-ribose 1-phosphate [model boundary] = 5-Methylthio-5-deoxy-D-ribose 1-phosphate [cytosol]
